allantoin degradation to ureidoglycolate I (urea producing)
GO-CAM causal activity model. Organism: Saccharomyces cerevisiae S288C.

Activities:
1. allantoinase activity, enabled by DAL1 [automatically integrated combinatorial: GO_REF:0000123]
   water + (S)-(+)-allantoin => hydron + allantoate [GO_REF:0000123]
   occurs in: cytosol [GO_REF:0000123]
   part of: allantoin catabolic process [GO_REF:0000123]
   provides input for step 2 (DAL2 allantoicase activity) [automatically integrated combinatorial: GO_REF:0000123]

2. allantoicase activity, enabled by DAL2 [automatically integrated combinatorial: GO_REF:0000123]
   water + allantoate => urea + (-)-ureidoglycolate [GO_REF:0000123]
   occurs in: cytosol [GO_REF:0000123]
   part of: allantoin catabolic process [GO_REF:0000123]

Gene products: DAL1, DAL2